A KEGG ortholog group

## Functional classification
KEGG Orthology (KO) > Brite Hierarchies > Protein families: genetic information processing > Membrane trafficking
Membrane trafficking > Exocytosis > Small GTPases and associated proteins > Rab associated proteins

This ortholog is TBC1 domain family member 30.
KEGG ortholog K24800
Symbol: TBC1D30

## Genes in model organisms
Homo sapiens (human): TBC1D30
Mus musculus (house mouse): Tbc1d30
Rattus norvegicus (rat): Tbc1d30

## Cross-references
GO: 0005096 0017137

## References
Ishibashi K et al. Identification and characterization of a novel Tre-2/Bub2/Cdc16 (TBC) protein that possesses Rab3A-GAP activity. Genes Cells 14:41-52 (2009) PMID:19077034
